TALDO1
Type: protein
Organism: Homo sapiens
Identifier: P37837
Protein name: Transaldolase

Targets:
1. TALDO1 up-regulates the quantity of D-erythrose 4-phosphate(2-) (small molecule) by chemical modification. PMID 19401148
2. TALDO1 up-regulates the quantity of β-D-fructose 6-phosphate (small molecule) by chemical modification. PMID 19401148
3. TALDO1 down-regulates the quantity of D-glyceraldehyde 3-phosphate(2-) (small molecule) by chemical modification. PMID 19401148
4. TALDO1 down-regulates the quantity of sedoheptulose 7-phosphate (small molecule) by chemical modification. PMID 19401148